MNXR135116: S-Adenosyl-L-methionine:rRNA (adenosine-2'-O-)-methyltransferase

Reaction: S-adenosyl-L-homocysteine + rRNA containing a single residue of 2'-O-methyladenosine = S-adenosyl-L-methionine + rRNA
Not balanced or not checked.
EC numbers: 2.1.1.66 (Transferred entry: 2.1.1.230)

The same reaction in each source database:
- ModelSEED rxn06024 (S-Adenosyl-L-methionine:rRNA (adenosine-2'-O-)-methyltransferase; R01675): S-Adenosyl-L-methionine + rRNA = S-Adenosyl-homocysteine + rRNA containing a single residue of 2'-O-methyladenosine
